A KEGG ortholog group

Functional classification:
KEGG Orthology (KO) > Brite Hierarchies > Protein families: metabolism > Peptidases and inhibitors
Enzymes > 3. Hydrolases > 3.4  Acting on peptide bonds (peptidases) > 3.4.13  Dipeptidases > 3.4.13.9  this ortholog
Peptidases and inhibitors > Metallo peptidases > Family M24

The ortholog described above: Xaa-Pro dipeptidase
KEGG ortholog K01271
Symbol: pepQ
EC: 3.4.13.9

Genes in model organisms:
Escherichia coli K-12 MG1655: pepQ
Pseudomonas aeruginosa PAO1: PA4498

Cross-references:
COG: COG0006
GO: 0102009

References:
Park MS et al. Catalytic properties of the PepQ prolidase from Escherichia coli. Arch Biochem Biophys 429:224-30 (2004) doi:10.1016/j.abb.2004.06.022
